Organism: Homo sapiens (Human)

Sub-pathway: FAD from FMN
Step 1 of 1: Bifunctional FAD diphosphatase/FAD synthase, gene FLAD1, UniProt Q8NFF5, EC 3.6.1.18, 3.6.1.22, 2.7.7.2
  FAD + H2O => FMN + AMP + 2 H(+) [RHEA:13889] PMID:26277395, PMID:31351152, PMID:38688286
  NADH + H2O => reduced beta-nicotinamide D-ribonucleotide + AMP + 2 H(+) [RHEA:48868] PMID:31351152
  FMN + ATP + H(+) => FAD + diphosphate [RHEA:17237] PMID:16643857, PMID:21924249, PMID:21951714, PMID:23443125, PMID:25135855, PMID:25954742, PMID:38688286
  Cofactors: Mg(2+), Co(2+), K(+)
  Regulation: The reducing agent sodium dithionite stimulates FAD synthase activity (PubMed:21924249). The FAD synthase activity is inhibited by GTP and GDP (PubMed:21951714, PubMed:23443125). The FAD synthase activity is also inhibited by the thiol reagents mersalyl, methylmercury, and mercury chloride; mersalyl also inhibits the reverse pyrophosphorylase activity (PubMed:25135855). FAD diphosphatase activity is stimulated by glutathione and mersalyl (PubMed:26277395, PubMed:31351152). FAD diphosphatase activity is inhibited by ADP and ADP-ribose (PubMed:26277395, PubMed:31351152).
  Location: Nucleus. [Isoform 1]: Mitochondrion matrix. [Isoform 2]: Cytoplasm, cytosol
  Function: This enzyme has two activities: FAD diphosphatase activity and FAD synthase activity (PubMed:16643857, PubMed:21924249, PubMed:21951714, PubMed:23443125, PubMed:25135855, PubMed:26277395, PubMed:27259049, PubMed:31351152, PubMed:38688286). FAD diphosphatase acts on FAD and NADH to produce FMN and NMNH(2-), respectively (PubMed:26277395, PubMed:31351152, PubMed:38688286). FAD synthase catalyzes the adenylation of flavin mononucleotide (FMN) to form flavin adenine dinucleotide (FAD) coenzyme (PubMed:16643857, PubMed:21924249, PubMed:21951714, PubMed:23443125, PubMed:27259049, PubMed:38688286). In addition to its catalytic activities, the protein also facilitates the delivery of FAD to client apo-flavoproteins (PubMed:25954742). The balance between FAD synthesis and hydrolysis may be regulated by redox-sensing cysteine residues (PubMed:25135855, PubMed:26277395). At a much lower rate, FAD synthase catalyzes the reverse pyrophosphorolytic reaction (PubMed:21951714, PubMed:23443125, PubMed:25135855, PubMed:26277395). FAD synthase can also convert roseoflavin mononucleotide (RoFMN) to roseoflavin adenine dinucleotide (RoFAD); RoFMN is produced by riboflavin kinase when acting on the antibiotic roseoflavin (RoF) (PubMed:21924249). FAD synthase cannot convert 8-demethyl-8-amino-riboflavin mononucleotide (AFMN) to 8-demethyl-8-amino-riboflavin adenine dinucleotide (AFAD); AFMN is produced by riboflavin kinase when acting on the antibiotic 8-demethyl-8-amino-riboflavin (AF) (PubMed:21924249).

Pathway: FAD biosynthesis (cofactor biosynthesis) in Homo sapiens (Human).
